MNXR154365: arabinose modified core oligosaccharide lipid A transport via vector periplasm to extracellular

Reaction: 4 Amino 4 deoxy L arabinose modified core oligosaccharide lipid A [side 1] = Periplasmic lipid A binding protein [side 1] + 4-Amino-4-deoxy-L-arabinose modified core oligosaccharide lipid A [side 2]
Not balanced or not checked. Transport between compartments.
Compounds:
- 4 Amino 4 deoxy L arabinose modified core oligosaccharide lipid A (MNXM1092517; biggM:acolipa_LptA)
- Periplasmic lipid A binding protein (MNXM148424; biggM:LptA)
- 4-Amino-4-deoxy-L-arabinose modified core oligosaccharide lipid A (MNXM735042; biggM:acolipa), C181H317N3O103P4, charge -6, SMILES CCCCCCCCCCCCCC(=O)OC(CCCCCCCCCCC)CC(=O)OC1C(NC(=O)CC(CCCCCCCCCCC)OC(=O)CCCCCCCCCCC)C(OCC2OC(OP(=O)([O-])O)C(NC(=O)CC(O)CCCCCCCCCCC)C(OC(=O)CC(O)CCCCCCCCCCC)C2O)OC(COC2(C(=O)[O-])CC(OC3(C(=O)[O-])CC(OC4(C(=O)[O-])CC(O)C(O)C(C(O)CO)O4)C(OC4OC(C)C(O)C(O)C4O)C(C(O)CO)O3)C(OC3OC(C(O)CO)C(OP(=O)([O-])O)C(OC4OC(C(O)COC5OC(C(O)CO)C(O)C(O)C5O)C(OP(=O)([O-])O)C(OC5OC(COC6OC(CO)C(O)C(O)C6O)C(O)C(OC6OC(CO)C(O)C(O)C6OC6OC(COC7OC(C(O)CO)C(O)C(O)C7O)C(O)C(O)C6O)C5O)C4O)C3O)C(C(O)CO)O2)C1OP(=O)([O-])OC1OCC([NH3+])C(O)C1O

The same reaction in each source database:
- BiGG ACOLIPAt2ex (arabinose modified core oligosaccharide lipid A transport via vector periplasm to extracellular): 4-Amino-4-deoxy-L-arabinose modified core oligosaccharide lipid A [extracellular] + Periplasmic lipid A binding protein [periplasm] = 4 Amino 4 deoxy L arabinose modified core oligosaccharide lipid A C181H314N3O103P4 [periplasm]
